Caption: Metabolic pathway emphasizing the role of the DAS gene encoding 1-aminocyclopropane-1-carboxylate synthase 6 (ACS6) in the production of ethylene and tolerance to abiotic stresses. SAM = S-adenosyl-methionine, ACC = 1-aminocyclopropane-1-carboxylate, ACO10 = 1-aminocyclopropane-1-carboxylate oxidase 10, GB = glycine betaine, S = sulfur, N = nitrogen
Paper: Concordant Gene Expression and Alternative Splicing Regulation under Abiotic Stresses in Arabidopsis. Aala A. Abulfaraj, et al. Genes (Basel). 2024 Jun;15(6). PMC11202685, F6
Pathway figure: Metabolic pathway emphasizing the role of the DAS gene encoding 1-aminocyclopropane-1-carboxylate synthase 6 (ACS6) in the production of ethylene and tolerance to abiotic stresses
